Text mining of the figure suggests these Homo sapiens genes: ICAM1, HMGB1, VWF

Caption: Neutrophils activate platelets through the production of reactive oxygen species (ROS) and the activated platelets present high mobility group box 1 to neutrophils and induce neutrophil extracellular trap (NET) formation. NETs bind to FXIIa and tissue factor (TF), causing the activation of the coagulation cascade. Neutrophil-derived granules degrade the TF pathway inhibitors. Extracellular histone proteins lead to thrombin production and platelet activation via toll-like receptor 2 (TLR2) and TLR4, enhancing immunothrombosis. DNA that is released from NETs also serves as a scaffold for binding neutrophil granule proteins, von Willebrand factor, and fibronectin, a process that promotes platelet binding. HMGB1, high mobility group box 1; ICAM-1, intercellular adhesion molecule 1; ROS, reactive oxygen species; vWF, von Willebrand factor.
Paper: Neutrophils and Neutrophil Extracellular Traps in Cardiovascular Disease: An Overview and Potential Therapeutic Approaches. Kohsuke Shirakawa, et al. Biomedicines. 2022 Aug;10(8):1850. PMC9405087, F2
Pathway figure: Neutrophils and Neutrophil Extracellular Traps in Cardiovascular Disease: An Overview and Potential Therapeutic Approaches
